Reaction: PMF (MNXM01) [side 1] + menaquinol-8 (MNXM1368770) [side 2] + CO2 (MNXM13) [side 1] = PMF (MNXM01) [side 2] + menaquinone-8 (MNXM1370054) [side 2] + H(+) (MNXM1) [side 1] + formate (MNXM39) [side 1]
Mass and charge balanced. Transport between compartments.
Compounds:
- PMF (MNXM01; mnx:PMF), H, charge 1, SMILES [H+]
- menaquinol-8 (MNXM1368770; chebi:61684), C51H74O2, charge 0, SMILES CC(C)=CCC/C(C)=C/CC/C(C)=C/CC/C(C)=C/CC/C(C)=C/CC/C(C)=C/CC/C(C)=C/CC/C(C)=C/CC1=C(C)C(O)=C2C=CC=CC2=C1O
- CO2 (MNXM13; chebi:16526), CO2, charge 0, SMILES O=C=O
- menaquinone-8 (MNXM1370054; chebi:44027), C51H72O2, charge 0, SMILES CC(C)=CCC/C(C)=C/CC/C(C)=C/CC/C(C)=C/CC/C(C)=C/CC/C(C)=C/CC/C(C)=C/CC/C(C)=C/CC1=C(C)C(=O)C2=C(C=CC=C2)C1=O
- H(+) (MNXM1; mnx:PROTON), H, charge 1, SMILES [H+]
- formate (MNXM39; chebi:15740), CHO2, charge -1, SMILES [H]C(=O)[O-]

The same reaction in each source database:
- ModelSEED: Formate [inside] + 2 H+ [outside] + Menaquinone 8 [outside] = CO2 [inside] + H+ [inside] + Menaquinol 8 [outside]

Names: formate dehydrogenase (menaquinone-8: 2 protons); FDH3e

Source identifiers: ModelSEED rxn30481
MetaNetX MNXR198965
